TSHZ1
Organism: Homo sapiens
Identifier: Q6ZSZ6
Protein name: Teashirt homolog 1

Regulation collected from pathway and interaction resources:
- AR (Androgen receptor) regulates transcription of TSHZ1 [HTRIdb; PMID 20610535]
- FOXP3 (Forkhead box protein P3) regulates transcription of TSHZ1 [HTRIdb; PMID 20554955]
- Binding partners, no direction known: CTNNB1 [Cui2007, Wang]

Intercellular roles and location: intracellular